Organism: Homo sapiens
Modification: deacetylation

Substrates and sites (the sources may list a subunit or partner of the modifying enzyme):
SRSF2: Lys52 [SIGNOR; PMID 21157427]

Enzyme: HDAC6
Protein name: Protein deacetylase HDAC6